# beta-lactamase class A BEL
KEGG ortholog K19317
Symbol: blaBEL
EC: 3.5.2.6

[Pathways]
- beta-Lactam resistance (map01501)

[Functional classification]
- KEGG Orthology (KO) > Brite Hierarchies > Protein families: signaling and cellular processes > Antimicrobial resistance genes
- Enzymes > 3. Hydrolases > 3.5  Acting on carbon-nitrogen bonds, other than peptide bonds > 3.5.2  In cyclic amides > 3.5.2.6  beta-lactamase
- Antimicrobial resistance genes > Gene variants > beta-Lactamase genes > Class A [MT]
- Antimicrobial resistance: KEGG signatures [br01600.html] > Signature KOs for antimicrobial resistance

[Cross-references]
- COG: COG2367
- GO: 0008800

[References]
- Poirel L et al. BEL-1, a novel clavulanic acid-inhibited extended-spectrum beta-lactamase, and the class 1 integron In120 in Pseudomonas aeruginosa. Antimicrob Agents Chemother 49:3743-8 (2005) doi:10.1128/AAC.49.9.3743-3748.2005
